A lipid-related gene of Arabidopsis thaliana (LIPID MAPS Proteome Database).

Summary: Encodes the alpha-subunit shared between protein farnesyltransferase and protein geranylgeranyltransferase-I. Involved in protein prenylation: covalent attachment of the C-15 isoprene farnesyl or the C-20 isoprene geranylgeranyl groups to the C-terminal end of some proteins. Involved in shoot and flower meristem homeostasis, and response to ABA and drought. Also regulates leaf cell shape. Mutant is epistatic to era1.
GO function: protein prenyltransferase activity (IEA)
GO process: protein prenylation (IEA)
Domains: Protein prenyltransferase, alpha subunit

This is FTA, farnesyltransferase A (Arabidopsis thaliana).